MNXR191277: Protein-N(pai)-phosphohistidine:sugar N(pai)-phosphotransferase

Reaction: 2 H(+) + Protein histidine + D-mannitol 1-phosphate = D-sorbitol + Protein N(pi)-phospho-L-histidine
Mass and charge balanced.
EC numbers: 2.7.1.69 (Transferred entry: 2.7.1.191, 2.7.1.192, 2.7.1.193, 2.7.1.194, 2.7.1.195, 2.7.1.196, 2.7.1.197, 2.7.1.198, 2.7.1.199, 2.7.1.200, 2.7.1.201, 2.7.1.202, 2.7.1.203, 2.7.1.204, 2.7.1.205, 2.7.1.206, 2.7.1.207 and 2.7.1.208)

The same reaction in each source database:
- ModelSEED rxn06983 (Protein-N(pai)-phosphohistidine:sugar N(pai)-phosphotransferase; R05820; protein-N(pi)-phosphohistidine:D-sorbitol 6-phosphotransferase): Sorbitol + Protein N-pros-phosphohistidine = D-glucitol 6-phosphate + Protein histidine
